Pax9: innate immunity interactions
Curated in InnateDB. Organism: Mus musculus.

Tbx21 interacts with Pax9 (physical association). two hybrid, epithelial cell, ovary cell line, PMID 20211142